L-isoleucine biosynthesis in Vibrio cholerae serotype O1 (strain ATCC 39541 / Classical Ogawa 395 / O395)

Class: Amino-acid biosynthesis

Sub-pathway: L-isoleucine from 2-oxobutanoate
Step 2 of 4: Ketol-acid reductoisomerase (NADP(+)), gene ilvC (VC0395_A2550), UniProt A5F449, EC 1.1.1.86
  (2R)-2,3-dihydroxy-3-methylbutanoate + NADP(+) = (2S)-2-acetolactate + NADPH + H(+) [RHEA:22068]
  (2R,3R)-2,3-dihydroxy-3-methylpentanoate + NADP(+) = (S)-2-ethyl-2-hydroxy-3-oxobutanoate + NADPH + H(+) [RHEA:13493]
  Cofactors: Mg(2+)
  Function: Involved in the biosynthesis of branched-chain amino acids (BCAA). Catalyzes an alkyl-migration followed by a ketol-acid reduction of (S)-2-acetolactate (S2AL) to yield (R)-2,3-dihydroxy-isovalerate. In the isomerase reaction, S2AL is rearranged via a Mg-dependent methyl migration to produce 3-hydroxy-3-methyl-2-ketobutyrate (HMKB). In the reductase reaction, this 2-ketoacid undergoes a metal-dependent reduction by NADPH to yield (R)-2,3-dihydroxy-isovalerate.
  Evidence for the pathway: by sequence model
Step 3 of 4: Dihydroxy-acid dehydratase, gene ilvD (VC0395_A2491), UniProt A5F497, EC 4.2.1.9
  (2R)-2,3-dihydroxy-3-methylbutanoate => 3-methyl-2-oxobutanoate + H2O [RHEA:24809]
  (2R,3R)-2,3-dihydroxy-3-methylpentanoate => (S)-3-methyl-2-oxopentanoate + H2O [RHEA:27694]
  Cofactors: [2Fe-2S] cluster, Mg(2+)
  Evidence for the pathway: by sequence model
